Organism: Drosophila melanogaster

Components:
CycC (Cyclin-C, UniProt P25008)
skd (Mediator of RNA polymerase II transcription subunit 13, UniProt Q7KTX8)
Cdk8 (Cyclin-dependent kinase 8, UniProt Q9VT57)
kto (Mediator of RNA polymerase II transcription subunit 12, UniProt Q9VW47)

EC: 2.7.11.22, 2.7.11.23
Rhea reactions: RHEA:10216, RHEA:46608
Evidence: biological system reconstruction evidence based on inference from background scientific knowledge used in manual assertion (ECO:0005547)
References: PMID 17290221, PMID 32463833, PMID 26222308

Complex: CKM complex
Complex Portal accession: CPX-7701
Also called: CDK kinase module complex

Cyclin-dependent kinase complex which reversibly associates with the Mediator complex (CPX-2308). The mediator complex lacking the CKM complex has a stimulatory effect on basal transcription. In contrast, the mediator complex containing the sub-complex represses basal transcription. This effect is independent of kinase activity but binding of the complex to the Mediator may interfere with RNAPII recruitment and repress transcription re-initiation.

Gene Ontology: cyclin-dependent protein serine/threonine kinase activity (GO:0004693); mediator complex binding (GO:0036033); CKM complex (GO:1990508)